Pathway figure: Predictive Modeling of Signaling Crosstalk during C. elegans Vulval Development
Paper: Predictive Modeling of Signaling Crosstalk during C. elegans Vulval Development. Jasmin Fisher, et al. PLoS Comput Biol. 2007 May;3(5):e92. PMC1868774, F3
Candidate Caenorhabditis elegans genes, from OCR of the figure and alias matching: let-23, sem-5, let-60, mpk-1, lin-3, lin-12

Caption: The thickness of the inductive signal (IS) arrows indicates the relative levels received by the three VPCs shown. With a low level of IS (the rightmost cell), the EGFR/RAS/MAPK pathway is below the threshold needed for induction (indicated in grey), and the VPC adopts the 3° fate. A high level of IS (the leftmost cell) activates the EGFR/RAS/MAPK pathway and induces the 1° fate. High IS also results in the production of a strong lateral signal (LS) by this VPC, the downregulation of LIN-12, and, as predicted by our computational model (see below), in the inhibition of the lst genes as indicated by the red line. The middle VPC receives a medium IS; however, the EGFR/RAS/MAPK pathway is counteracted (indicated in grey) by the lst genes activated by the strong LS from the leftmost VPC. The middle VPC thus adopts the 2° fate.
